Caption: A Pyl biosynthesis involves condensation of two lysine molecules by three enzymes—the radical SAM enzyme PylB, ATP-dependent PylC, and PylD. B Biosynthetic pylBCD operon was cloned into a selection phage (SP), while the constitutively expressed pylST and phage shock promoter-controlled gIII were cloned into accessory plasmid (AP) vectors. Numbered portions indicate selection circuit elements that were altered throughout evolution to control selection stringency, including (1) supplementation with BocK, (2) expression level of PylRS, (3) mutant variants of PylRS used, and (4) the number of amber codons present in gIII. C Each Alt-PANCE round entailed two phage passages: selective passage (left) entails operon activity-dependent expression of PIII (pink rods with circular tips); mutagenic passage (right) entails mutagenesis plasmid (MP)-dependent mutagenesis of the SP.
Paper: Improved pyrrolysine biosynthesis through phage assisted non-continuous directed evolution of the complete pathway. Joanne M. L. Ho, et al. Nat Commun. 2021;12:3914. PMC8225853, F1
Pathway figure: Pyl biosynthetic pathway evolution via Alt-PANCE
